trim71 (ZFIN:ZDB-GENE-040128-1)
Organism: Danio rerio
Type: Gene Ontology causal activity model

Annotated activities:
- trim71 acts causally upstream of or within embryonic body morphogenesis [PMID 17890240]